# PLPP2 (Phospholipid phosphatase 2, O43688), Homo sapiens

Lipid metabolism enzyme curated in SwissLipids (SLP:000001977). Curated reactions: 5.

1. 1,2-dihexadecanoyl-sn-glycero-3-phosphate + H2O => 1,2-dihexadecanoyl-sn-glycerol + phosphate (RHEA:43237)
2. H2O + N-(octanoyl)-sphing-4-enine-1-phosphate => N-octanoylsphing-4-enine + phosphate (RHEA:62041)
3. H2O + N-(9Z-octadecenoyl)-ethanolamine phosphate => N-(9Z-octadecenoyl) ethanolamine + phosphate (RHEA:62161)
4. H2O + 1,2-di-(9Z-octadecenoyl)-sn-glycero-3-phosphate => 1,2-di-(9Z-octadecenoyl)-sn-glycerol + phosphate (RHEA:43245)
5. 1 H2O + 1 (9Z)-octadecenoyl-sn-glycero-3-phosphate => 1 (9Z)-octadecenoylglycerol + 1 phosphate (RHEA:50885)